Olfr493 (MGI:MGI:3030327)
Organism: Mus musculus
Type: Gene Ontology causal activity model

Annotated activities:
- Or5p68 acts causally upstream of or within sensory perception of smell [sequence alignment: PMID 14611657]
- Or5p68 acts causally upstream of or within G protein-coupled receptor signaling pathway [sequence alignment: PMID 14611657]
- Or5p68 has olfactory receptor activity [sequence alignment: PMID 14611657]
Other statements:
- Or5p68 (located in membrane) [sequence alignment: PMID 14611657]